EC 2.7.7.47: streptomycin 3''-adenylyltransferase

Reaction catalysed:
- streptomycin + ATP = 3''-O-adenylylstreptomycin + diphosphate
Comments:
- Also acts on spectinomycin.
Class: Transferases (EC 2.-.-.-) > Transferring phosphorus-containing groups (EC 2.7.-.-) > Nucleotidyltransferases (EC 2.7.7.-)
Rhea reactions: streptomycin + ATP = 3''-O-adenylylstreptomycin + diphosphate (RHEA:20245)

Swiss-Prot proteins (5 in 5 organisms):
- Agrobacterium tumefaciens: P14511
- Escherichia coli: aadA (P0AG05)
- Klebsiella pneumoniae: aadA (P08881)
- Salmonella typhimurium (strain LT2 / SGSC1412 / ATCC 700720): aadA (Q8ZPX9)
- Shigella flexneri: aadA (P0AG06)
